Ror2
Organism: Mus musculus
Protein name: Tyrosine-protein kinase transmembrane receptor ROR2

Receptors in cell-cell communication lists:
Fzd1 (Frizzled-1): listed by OmniPath ligrecextra; stimulation
Fzd10 (Frizzled-10): listed by OmniPath ligrecextra; stimulation
Fzd2 (Frizzled-2): listed by OmniPath ligrecextra; stimulation; PMID 12839624
Fzd3 (Frizzled-3): listed by OmniPath ligrecextra; stimulation
Fzd4 (Frizzled-4): listed by OmniPath ligrecextra; stimulation
Fzd5 (Frizzled-5): listed by OmniPath ligrecextra; stimulation; PMID 12839624
Fzd6 (Frizzled-6): listed by OmniPath ligrecextra; stimulation
Fzd7 (Frizzled-7): listed by OmniPath ligrecextra; stimulation
Fzd8 (Frizzled-8): listed by OmniPath ligrecextra; stimulation
Fzd9 (Frizzled-9): listed by OmniPath ligrecextra; stimulation